Pathway figure: Enhanced immunoregulation of mesenchymal stem cells by IL-10-producing type 1 regulatory T cells in collagen-induced arthritis
Paper: Enhanced immunoregulation of mesenchymal stem cells by IL-10-producing type 1 regulatory T cells in collagen-induced arthritis. Jung-Yeon Lim, et al. Sci Rep. 2016;6:26851. PMC4887998, F7
Text mining of the figure suggests these Homo sapiens genes: TLR3, STAT1, MSC
Text mining of the figure suggests these Mus musculus genes: Tlr3, Stat1, Msc

Caption: Tr1 cells activate STAT1 via IFN-β and IL-10, respectively. IFN-β induces the transcription of TLR3 which induces the secretion of IFN-β in an autocrine and paracrine manner. IFN-β may lead to transcriptional activation of IDO through the STAT1 signaling in MSCs; however, further studies are needed to confirm the dependency of IDO on STAT1 signaling. Production of IL-10 by Tr1 cells leads to activation of the STAT1 signaling. IDO activates Treg cells and suppresses Th17 cells.
